TGF-beta signaling highlighted in KEGG pathway analysis in parallel with SPIA pathway analysis by using microarray result of SNU-2335 set
Establishment and Characterization of Paired Primary and Peritoneal Seeding Human Colorectal Cancer Cell Lines: Identification of Genes That Mediate Metastatic Potential. Soon-Chan Kim, et al. Transl Oncol. 2018 Oct;11(5):1232-1243. PMC6097464, Supplementary Figure 7

TGF-beta signaling highlighted in KEGG pathway analysis in parallel with SPIA pathway analysis by using microarray result of SNU-2335 set. Genes that were upregulated more than two-fold were highlighted in red in KEGG diagram and the list from SPIA pathway. Genes that were downregulated more than two-fold were highlighted in blue in KEGG diagram and the list from SPIA pathway. Genes that were up- or downregulated more than 1.5-fold were highlighted in purple in KEGG diagram.

Automatic matches of the figure's words to Homo sapiens gene names (unchecked): E2F5, BAMBI, INHBA, NOG, CUL1, LTBP1, SMAD3, SMURF1, ACVR1, SMAD7, RHOH, BMPR2, TNF, SMURF2, THBS1, FST, TGFB2, TH, CA1
